Reaction: Phosphate + Oxaloacetate <-> Phosphoenolpyruvate + H2O + CO2 (SABIO-RK) (part 2 of 2)

Sorghum bicolor: phosphoenolpyruvate carboxylase (EC 4.1.1.31), P15804. Source: Production and properties of recombinant C3-type phosphoenolpyruvate carboxylase from Sorghum vulgare: in vitro phosphorylation by leaf and root PyrPC protein serine kinases (PMID 8280159).
  - Phosphate + Oxaloacetate => H2O + Phosphoenolpyruvate + CO2; tissue root; inhibited by L-Malate
Sorghum bicolor: phosphoenolpyruvate carboxylase (EC 4.1.1.31), PEPC (P29195). Source: The importance of the strictly conserved, C-terminal glycine residue in phosphoenolpyruvate carboxylase for overall catalysis: mutagenesis and truncation of GLY-961 in the sorghum C4 leaf isoform (PMID 16624802).
  - H2O + Phosphoenolpyruvate + CO2 => Oxaloacetate + Phosphate; rate law Hill Cooperativity; recombinant; pH 7.3, 30 °C; concentration(CO2) 0.005 M, concentration(Phosphoenolpyruvate) 0.0004 to 0.0155 M, S_half(Phosphoenolpyruvate) 0.0016 ± 0.0002 M, kcat 66 ± 7.2 s^-1, Vmax 0.0005983 ± 6.5e-05 mol s^-1 g^-1, Hill coefficient(Phosphoenolpyruvate) 2.4 ± 0.1, kcat/S_half(Phosphoenolpyruvate) 4.2e+04 ± 1000 M^-1 s^-1, concentration(unknown compound) 0.0005 mg/ml
  - Phosphoenolpyruvate + H2O + CO2 => Phosphate + Oxaloacetate
  - H2O + Phosphoenolpyruvate + CO2 => Phosphate + Oxaloacetate
  - CO2 + Phosphoenolpyruvate + H2O => Phosphate + Oxaloacetate; rate law Hill Cooperativity; recombinant; pH 7.3, 30 °C; kcat/S_half(Phosphoenolpyruvate) 5300 ± 1200 M^-1 s^-1, concentration(unknown compound) 5e-07 g, Vmax 8.667e-05 ± 8.333e-06 mol s^-1 g^-1, concentration(CO2) 0.005 M, Hill coefficient(Phosphoenolpyruvate) 1.2 ± 0.2, S_half(Phosphoenolpyruvate) 0.0018 ± 0.0002 M, concentration(Phosphoenolpyruvate) 0.0004 to 0.0155 M, kcat 9.5 ± 0.9 s^-1
  - Phosphoenolpyruvate + H2O + CO2 => Phosphate + Oxaloacetate; rate law Hill Cooperativity; recombinant; pH 7.3, 30 °C; Hill coefficient(Phosphoenolpyruvate) 1.2, concentration(unknown compound) 5e-07 g, kcat/S_half(Phosphoenolpyruvate) 59 M^-1 s^-1, concentration(Phosphoenolpyruvate) 0.0004 to 0.0155 M, kcat 0.174 s^-1, Vmax 1.583e-06 mol s^-1 g^-1, concentration(CO2) 0.005 M, S_half(Phosphoenolpyruvate) 0.003 M
Triticum aestivum: phosphoenolpyruvate carboxylase (EC 4.1.1.31). Source: Appearance and accumulation of c(4) carbon pathway enzymes in developing wheat leaves (PMID 16664622).
  - H2O + Phosphoenolpyruvate + CO2 => Oxaloacetate + Phosphate; tissue leaf; pH 8, 22 °C; concentration(Phosphoenolpyruvate) 0 to 0.0025 M, concentration(CO2) 0.01 M, Km(Phosphoenolpyruvate) 0.0002 M
Zea mays: phosphoenolpyruvate carboxylase (EC 4.1.1.31).
  - Phosphoenolpyruvate + H2O + CO2 => Phosphate + Oxaloacetate; rate law Competitive inhibition; pH 8, 25 °C; concentration(Phosphoenolpyruvate) 0.000215 to 0.00215 M, Ki((E)-3-Cyanophosphoenolpyruvate) 0.00136 M, concentration(Mg2+) 0.005 M, concentration((E)-3-Cyanophosphoenolpyruvate) 0 to 0.00667 M
  - H2O + Phosphoenolpyruvate + CO2 => Oxaloacetate + Phosphate; rate law Competitive inhibition; pH 8, 25 °C; concentration(Phosphoenolpyruvate) 0.000209 to 0.00209 M, concentration(Mn2+) 0.001 M, Ki((E)-3-Cyanophosphoenolpyruvate) 1.62e-05 M, concentration((E)-3-Cyanophosphoenolpyruvate) 0 to 0.000103 M
  - H2O + Phosphoenolpyruvate + CO2 => Phosphate + Oxaloacetate; recombinant; pH 8, 30 °C; concentration(CO2) 0 to 0.005 M, Km(Phosphoenolpyruvate) 4e-05 M, concentration(Phosphoenolpyruvate) 0 to 0.002 M, Km(CO2) 5e-05 M, concentration(Mg2+) 0 to 0.005 M, Vmax 0.0004717 mol s^-1 g^-1, Km(Mg2+) 6e-05 M
  - H2O + CO2 + Phosphoenolpyruvate => Phosphate + Oxaloacetate; recombinant; pH 7.3, 30 °C; concentration(Phosphoenolpyruvate) 0 to 0.002 M, Km(Phosphoenolpyruvate) 5e-05 M, Km(CO2) 6e-05 M, concentration(CO2) 0 to 0.005 M, concentration(Mg2+) 0 to 0.005 M, Km(Mg2+) 0.00017 M, Vmax 0.0003633 mol s^-1 g^-1
  - H2O + CO2 + Phosphoenolpyruvate => Phosphate + Oxaloacetate; rate law Competitive inhibition; recombinant; pH 7.3, 30 °C; concentration(L-Malate) 0 to 0.0008 M, concentration(Mg2+) 0.005 M, concentration(CO2) 0.001 M, Ki(L-Malate) 0.00012 M, concentration(Phosphoenolpyruvate) 4e-05 to 0.00025 M
Zea mays: phosphoenolpyruvate carboxylase (EC 4.1.1.31), PEP1 (P04711). Source: Physiological implications of the kinetics of maize leaf phosphoenolpyruvate carboxylase (PMID 10806233).
  - Phosphoenolpyruvate + CO2 + H2O => Oxaloacetate + Phosphate; tissue leaf; cofactor Mg2+; rate law Hill Cooperativity; pH 7.3, 30 °C; S_half(Phosphoenolpyruvate) 0.0123 ± 0.0003 M, concentration(Phosphoenolpyruvate) 0 to 0.025 M, concentration(Mg2+) 0.0004 M, Hill coefficient(Phosphoenolpyruvate) 2.1 ± 0.1, Vmax 0.0002233 ± 5e-06 mol s^-1 g^-1, concentration(unknown compound) 0.1 to 0.2 mg/ml, concentration(CO2) 0.0001 M
  - H2O + Phosphoenolpyruvate + CO2 => Oxaloacetate + Phosphate; tissue leaf; cofactor Mg2+; rate law Hill Cooperativity; pH 7.3, 30 °C; concentration(Mg2+) 0.0004 M, concentration(unknown compound) 0.1 to 0.2 mg/ml, concentration(CO2) 0.0001 M, Vmax 0.0001833 ± 8.333e-06 mol s^-1 g^-1, Hill coefficient(Phosphoenolpyruvate) 2 ± 0.2, S_half(Phosphoenolpyruvate) 0.0091 ± 0.0006 M, concentration(Phosphoenolpyruvate) 0 to 0.025 M
  - CO2 + H2O + Phosphoenolpyruvate => Phosphate + Oxaloacetate; tissue leaf; activated by Glucose 6-phosphate; cofactor Mg2+; rate law Activation; pH 7.3, 30 °C; Hill coefficient(Phosphoenolpyruvate) 1.7 ± 0.1, concentration(Mg2+) 0.0004 M, concentration(CO2) 0.0001 M, Vmax 0.0002233 ± 5e-06 mol s^-1 g^-1, Activation constant(Glucose 6-phosphate) 0.0039 ± 0.0003 M, concentration(unknown compound) 0.1 to 0.2 mg/ml, concentration(Glucose 6-phosphate) 0 to 0.015 M, concentration(Phosphoenolpyruvate) 0.003 M, Vmax 9.167e-05 ± 3.333e-06 mol s^-1 g^-1
  - Phosphoenolpyruvate + H2O + CO2 => Phosphate + Oxaloacetate; tissue leaf; activated by Glucose 6-phosphate; cofactor Mg2+; rate law Activation; pH 7.3, 30 °C; concentration(Glucose 6-phosphate) 0 to 0.015 M, concentration(unknown compound) 0.1 ± 0.2 mg/ml, concentration(Mg2+) 0.0004 M, concentration(CO2) 0.0001 M, concentration(Phosphoenolpyruvate) 0.003 M, Hill coefficient(Phosphoenolpyruvate) 1.6 ± 0.1, Vmax 9.667e-05 ± 1.667e-06 mol s^-1 g^-1, Activation constant(Glucose 6-phosphate) 0.002 ± 0.0001 M, Vmax 0.0001833 ± 8.333e-06 mol s^-1 g^-1
  - H2O + CO2 + Phosphoenolpyruvate => Phosphate + Oxaloacetate; tissue leaf; activated by Glycine; cofactor Mg2+; rate law Activation; pH 7.3, 30 °C; Vmax 0.0002233 ± 5e-06 mol s^-1 g^-1, concentration(Glycine) 0 to 0.1 M, concentration(Mg2+) 0.0004 M, Activation constant(Glycine) 0.0145 ± 0.0016 M, concentration(unknown compound) 0.1 to 0.2 mg/ml, Vmax 0.0002683 ± 8.333e-06 mol s^-1 g^-1, concentration(Phosphoenolpyruvate) 0.003 M, Hill coefficient(Phosphoenolpyruvate) 1 ± 0.1, concentration(CO2) 0.0001 M
  - Phosphoenolpyruvate + H2O + CO2 => Oxaloacetate + Phosphate; tissue leaf; activated by Glycine; cofactor Mg2+; rate law Activation; pH 7.3, 30 °C; Hill coefficient(Phosphoenolpyruvate) 0.9 ± 0.1, concentration(Phosphoenolpyruvate) 0.003 M, concentration(Mg2+) 0.0004 M, concentration(CO2) 0.0001 M, concentration(unknown compound) 0.1 to 0.2 mg/ml, Vmax 0.0001917 ± 3.333e-06 mol s^-1 g^-1, concentration(Glycine) 0 to 0.1 M, Activation constant(Glycine) 0.0031 ± 0.0003 M, Vmax 0.0001833 ± 8.333e-06 mol s^-1 g^-1
  - H2O + CO2 + Phosphoenolpyruvate => Phosphate + Oxaloacetate; tissue leaf; inhibited by Malate; cofactor Mg2+
  - Phosphoenolpyruvate + CO2 + H2O => Oxaloacetate + Phosphate; tissue leaf; inhibited by Malate; cofactor Mg2+
  - Phosphoenolpyruvate + CO2 + H2O => Phosphate + Oxaloacetate; tissue leaf; inhibited by Malate; cofactor Mg2+
  - Phosphoenolpyruvate + H2O + CO2 => Oxaloacetate + Phosphate; tissue leaf; inhibited by Malate; cofactor Mg2+
  - CO2 + H2O + Phosphoenolpyruvate => Phosphate + Oxaloacetate; tissue leaf; activated by Glucose 6-phosphate; inhibited by Malate; cofactor Mg2+
  - H2O + CO2 + Phosphoenolpyruvate => Phosphate + Oxaloacetate; tissue leaf; activated by Glucose 6-phosphate; inhibited by Malate; cofactor Mg2+
  - CO2 + Phosphoenolpyruvate + H2O => Oxaloacetate + Phosphate; tissue leaf; activated by Glucose 6-phosphate; inhibited by Malate; cofactor Mg2+
  - H2O + CO2 + Phosphoenolpyruvate => Oxaloacetate + Phosphate; tissue leaf; activated by Glucose 6-phosphate; inhibited by Malate; cofactor Mg2+
  - H2O + Phosphoenolpyruvate + CO2 => Oxaloacetate + Phosphate; tissue leaf; activated by Glycine; inhibited by Malate; cofactor Mg2+
  - Phosphoenolpyruvate + H2O + CO2 => Oxaloacetate + Phosphate; tissue leaf; activated by Glycine; inhibited by Malate; cofactor Mg2+
  - CO2 + H2O + Phosphoenolpyruvate => Phosphate + Oxaloacetate; tissue leaf; activated by Glycine; inhibited by Malate; cofactor Mg2+
  - Phosphoenolpyruvate + CO2 + H2O => Oxaloacetate + Phosphate; tissue leaf; activated by Glucose 6-phosphate, Glycine; inhibited by Malate; cofactor Mg2+
  - CO2 + H2O + Phosphoenolpyruvate => Phosphate + Oxaloacetate; tissue leaf; activated by Glycine, Glucose 6-phosphate; inhibited by Malate; cofactor Mg2+
  - CO2 + Phosphoenolpyruvate + H2O => Phosphate + Oxaloacetate; tissue leaf; activated by Glucose 6-phosphate, Glycine; inhibited by Malate; cofactor Mg2+
  - H2O + Phosphoenolpyruvate + CO2 => Oxaloacetate + Phosphate; tissue leaf; activated by Glycine, Glucose 6-phosphate; inhibited by Malate; cofactor Mg2+
Zea mays: phosphoenolpyruvate carboxylase (EC 4.1.1.31), PEP1 (P04711). Source: Kinetics of phosphoenolpyruvate carboxylase from Zea mays leaves at high concentration of substrates (PMID 11257527).
  - H2O + Phosphoenolpyruvate + CO2 => Phosphate + Oxaloacetate; tissue leaf; cofactor Mg2+; rate law Uncompetitive substrate inhibition; pH 7.3, 30 °C; Ki(Phosphoenolpyruvate) 0.11 M, Vmax 0.0006667 mol s^-1 g^-1, concentration(CO2) 0.01 M, unknown 0.555, concentration(Phosphoenolpyruvate) 0.0001 to 0.05 M, concentration(Mg2+) 0.01 M
  - Phosphoenolpyruvate + CO2 + H2O => Oxaloacetate + Phosphate; tissue leaf; cofactor Mg2+; pH 7.3, 30 °C; unknown 180 M^-1, concentration(CO2) 0.01 M, Activation constant(Phosphoenolpyruvate) 18.98 ± 4.97, unknown 0.181 ± 0.023, Hill coefficient(Phosphoenolpyruvate) 1.16 ± 0.02, Ki(Mg2+) 0.537 ± 0.095 M, Vmax 0.00042 ± 3.333e-06 mol s^-1 g^-1, concentration(Phosphoenolpyruvate) 0.0001 to 0.05 M, concentration(Mg2+) 0.0001 to 0.05 M, Km(Phosphoenolpyruvate) 0.00167 ± 5e-05 M
  - Phosphoenolpyruvate + CO2 + H2O => Phosphate + Oxaloacetate; tissue leaf; cofactor Mg2+; rate law Uncompetitive substrate inhibition; pH 7.3, 30 °C; Vmax 0.0006667 mol s^-1 g^-1, concentration(Mg2+) 0.0001 to 0.05 M, Ki(Mg2+) 0.065 M, concentration(CO2) 0.01 M, concentration(Phosphoenolpyruvate) 0.01 M
  - Phosphoenolpyruvate + H2O + CO2 => Phosphate + Oxaloacetate; tissue leaf; cofactor Mg2+; rate law Uncompetitive substrate inhibition; pH 7.3, 30 °C; concentration(Mg2+) 0.0004 M, unknown 13.88, Ki(Phosphoenolpyruvate) 0.11 M, concentration(CO2) 0.01 M, concentration(Phosphoenolpyruvate) 0.0001 to 0.05 M
  - H2O + Phosphoenolpyruvate + CO2 => Oxaloacetate + Phosphate; tissue leaf; activated by Glucose 6-phosphate; cofactor Mg2+; rate law Uncompetitive substrate inhibition; pH 7.3, 30 °C; concentration(Phosphoenolpyruvate) 0.0001 to 0.05 M, Ki(Phosphoenolpyruvate) 0.11 M, unknown 0.555, concentration(CO2) 0.01 M, concentration(Mg2+) 0.01 M, concentration(Glucose 6-phosphate) 0.01 M
  - H2O + CO2 + Phosphoenolpyruvate => Phosphate + Oxaloacetate; tissue leaf; activated by Glucose 6-phosphate; cofactor Mg2+; rate law Uncompetitive substrate inhibition; pH 7.3, 30 °C; concentration(CO2) 0.01 M, concentration(Mg2+) 0.0004 M, concentration(Phosphoenolpyruvate) 0.0001 to 0.05 M, concentration(Glucose 6-phosphate) 0.01 M, Ki(Phosphoenolpyruvate) 0.11 M, unknown 13.88
  - H2O + CO2 + Phosphoenolpyruvate => Phosphate + Oxaloacetate; tissue leaf; activated by Glycine; cofactor Mg2+; rate law Uncompetitive substrate inhibition; pH 7.3, 30 °C; concentration(CO2) 0.01 M, concentration(Glycine) 0.01 M, unknown 13.88, Ki(Phosphoenolpyruvate) 0.11 M, concentration(Phosphoenolpyruvate) 0.0001 to 0.05 M, concentration(Mg2+) 0.0004 M
  - CO2 + Phosphoenolpyruvate + H2O => Phosphate + Oxaloacetate; tissue leaf; activated by Glycine; cofactor Mg2+; rate law Uncompetitive substrate inhibition; pH 7.3, 30 °C; Ki(Phosphoenolpyruvate) 0.11 M, concentration(CO2) 0.01 M, concentration(Glycine) 0.01 M, concentration(Phosphoenolpyruvate) 0.0001 to 0.05 M, concentration(Mg2+) 0.01 M, unknown 0.555
Zea mays: phosphoenolpyruvate carboxylase (EC 4.1.1.31), PEP1 (P04711). Source: Maize phosphoenolpyruvate carboxylase. Mutations at the putative binding site for glucose 6-phosphate caused desensitization and abolished responsiveness to regulatory phosphorylation (PMID 15665330).
  - CO2 + H2O + Phosphoenolpyruvate => Oxaloacetate + Phosphate; rate law Hill Cooperativity; recombinant; pH 7.3, 30 °C; Vmax 0.00033 ± 2.667e-05 mol s^-1 g^-1, S_half(Phosphoenolpyruvate) 0.0018 ± 0.0002 M, Hill coefficient(Phosphoenolpyruvate) 1.1 ± 0.2, concentration(Phosphoenolpyruvate) 0 to 0.012 M, concentration(unknown compound) 0.0005 to 0.001 mg/ml
  - Phosphoenolpyruvate + CO2 + H2O => Phosphate + Oxaloacetate; rate law Hill Cooperativity; recombinant; pH 7.3, 30 °C; concentration(Phosphoenolpyruvate) 0 to 0.012 M, Hill coefficient(Phosphoenolpyruvate) 1.1 ± 0, concentration(unknown compound) 0.0005 to 0.001 mg/ml, Vmax 0.0003 ± 1.667e-06 mol s^-1 g^-1, S_half(Phosphoenolpyruvate) 0.0005 ± 0.0001 M
  - Phosphoenolpyruvate + H2O + CO2 => Oxaloacetate + Phosphate; activated by Glucose 6-phosphate; rate law Hill Cooperativity; recombinant; pH 7.3, 30 °C; S_half(Phosphoenolpyruvate) 0.0011 ± 0 M, concentration(unknown compound) 0.0005 to 0.001 mg/ml, Hill coefficient(Phosphoenolpyruvate) 1.1 ± 0.1, concentration(Glucose 6-phosphate) 0.005 M, concentration(Phosphoenolpyruvate) 0 to 0.012 M, Vmax 0.0005317 ± 1.5e-05 mol s^-1 g^-1
  - H2O + Phosphoenolpyruvate + CO2 => Oxaloacetate + Phosphate; activated by Glucose 6-phosphate; rate law Hill Cooperativity; recombinant; pH 7.3, 30 °C; Hill coefficient(Phosphoenolpyruvate) 1.1 ± 0, concentration(Phosphoenolpyruvate) 0 to 0.012 M, Vmax 0.00044 ± 5e-06 mol s^-1 g^-1, concentration(unknown compound) 0.0005 to 0.001 mg/ml, S_half(Phosphoenolpyruvate) 0.0004 ± 0 M, concentration(Glucose 6-phosphate) 0.005 M
  - Phosphoenolpyruvate + CO2 + H2O => Phosphate + Oxaloacetate; activated by Glycine; rate law Hill Cooperativity; recombinant; pH 7.3, 30 °C; concentration(Glycine) 0.005 M, concentration(Phosphoenolpyruvate) 0 to 0.012 M, concentration(unknown compound) 0.0005 to 0.001 mg/ml, S_half(Phosphoenolpyruvate) 0.0011 ± 0 M, Vmax 0.0004167 ± 5e-06 mol s^-1 g^-1, Hill coefficient(Phosphoenolpyruvate) 1 ± 0.1
  - H2O + CO2 + Phosphoenolpyruvate => Oxaloacetate + Phosphate; activated by Glycine; rate law Hill Cooperativity; recombinant; pH 7.3, 30 °C; Hill coefficient(Phosphoenolpyruvate) 1 ± 0.1, concentration(unknown compound) 0.0005 to 0.001 mg/ml, concentration(Glycine) 0.005 M, concentration(Phosphoenolpyruvate) 0 to 0.012 M, S_half(Phosphoenolpyruvate) 0.0004 ± 0 M, Vmax 0.0003517 ± 5e-06 mol s^-1 g^-1
  - H2O + Phosphoenolpyruvate + CO2 => Phosphate + Oxaloacetate; inhibited by L-Malate; rate law Allosteric feedback inhibition; recombinant; pH 7.4, 30 °C; concentration(Phosphoenolpyruvate) 0 to 0.012 M, Ki(L-Malate) 0.0018 ± 0.0002 M, Hill coefficient(Phosphoenolpyruvate) 0.9 ± 0.2, concentration(L-Malate) 0 to 0.01 M, concentration(unknown compound) 0.0005 to 0.001 mg/ml
  - H2O + CO2 + Phosphoenolpyruvate => Oxaloacetate + Phosphate; inhibited by L-Malate; rate law Allosteric feedback inhibition; recombinant; pH 7.4, 30 °C; concentration(unknown compound) 0.0005 to 0.001 mg/ml, Hill coefficient(Phosphoenolpyruvate) 1.4 ± 0, concentration(L-Malate) 0 to 0.01 M, concentration(Phosphoenolpyruvate) 0 to 0.012 M, Ki(L-Malate) 0.0081 ± 0.0007 M
  - CO2 + Phosphoenolpyruvate + H2O => Phosphate + Oxaloacetate; activated by Glucose 6-phosphate; inhibited by L-Malate; rate law Allosteric feedback inhibition; recombinant; pH 7.4, 30 °C; concentration(unknown compound) 0.0005 to 0.001 mg/ml, concentration(Glucose 6-phosphate) 0.005 M, concentration(Phosphoenolpyruvate) 0 to 0.012 M, concentration(L-Malate) 0 to 0.01 M, Ki(L-Malate) 0.0066 ± 0.0019 M, Hill coefficient(Phosphoenolpyruvate) 1.4 ± 0.2
  - CO2 + H2O + Phosphoenolpyruvate => Phosphate + Oxaloacetate; activated by Glucose 6-phosphate; inhibited by L-Malate; rate law Allosteric feedback inhibition; recombinant; pH 7.4, 30 °C; concentration(L-Malate) 0 to 0.01 M, concentration(Glucose 6-phosphate) 0.005 M, concentration(Phosphoenolpyruvate) 0 to 0.012 M, Ki(L-Malate) 0.0102 ± 0.0001 M, concentration(unknown compound) 0.0005 to 0.001 mg/ml, Hill coefficient(Phosphoenolpyruvate) 1.2 ± 0.3
  - CO2 + Phosphoenolpyruvate + H2O => Phosphate + Oxaloacetate; activated by Glycine; inhibited by L-Malate; rate law Allosteric feedback inhibition; recombinant; pH 7.4, 30 °C; concentration(L-Malate) 0 to 1e-11 M^2, concentration(Glycine) 0.005 M, Ki(L-Malate) 0.0221 ± 0 M, concentration(Phosphoenolpyruvate) 0 to 0.012 M, Hill coefficient(Phosphoenolpyruvate) 1.6 ± 0, concentration(unknown compound) 0.0005 to 0.001 mg/ml
  - CO2 + H2O + Phosphoenolpyruvate => Phosphate + Oxaloacetate; activated by Glycine; inhibited by L-Malate; rate law Allosteric feedback inhibition; recombinant; pH 7.4, 30 °C; Hill coefficient(Phosphoenolpyruvate) 1.4 ± 0.1, concentration(Phosphoenolpyruvate) 0 to 0.012 M, Ki(L-Malate) 0.0131 ± 0.0001 M, concentration(Glycine) 0.005 M, concentration(L-Malate) 0 to 0.01 M, concentration(unknown compound) 0.0005 to 0.001 mg/ml
  - H2O + Phosphoenolpyruvate + CO2 => Phosphate + Oxaloacetate
  - CO2 + H2O + Phosphoenolpyruvate => Oxaloacetate + Phosphate; activated by Glucose 6-phosphate
  - H2O + CO2 + Phosphoenolpyruvate => Phosphate + Oxaloacetate; activated by Glucose 6-phosphate
  - Phosphoenolpyruvate + CO2 + H2O => Phosphate + Oxaloacetate; activated by Glycine
  - Phosphoenolpyruvate + H2O + CO2 => Oxaloacetate + Phosphate; activated by Glycine
  - CO2 + Phosphoenolpyruvate + H2O => Phosphate + Oxaloacetate
  - CO2 + H2O + Phosphoenolpyruvate => Oxaloacetate + Phosphate
  - Phosphoenolpyruvate + CO2 + H2O => Phosphate + Oxaloacetate; activated by Glucose 6-phosphate
  - CO2 + H2O + Phosphoenolpyruvate => Phosphate + Oxaloacetate; activated by Glycine
  - H2O + CO2 + Phosphoenolpyruvate => Oxaloacetate + Phosphate; activated by Glycine
  - CO2 + Phosphoenolpyruvate + H2O => Oxaloacetate + Phosphate
  - H2O + Phosphoenolpyruvate + CO2 => Oxaloacetate + Phosphate
  - H2O + Phosphoenolpyruvate + CO2 => Oxaloacetate + Phosphate; activated by Glucose 6-phosphate
  - Phosphoenolpyruvate + H2O + CO2 => Oxaloacetate + Phosphate; activated by Glucose 6-phosphate
  - H2O + Phosphoenolpyruvate + CO2 => Phosphate + Oxaloacetate; activated by Glycine
  - Phosphoenolpyruvate + H2O + CO2 => Phosphate + Oxaloacetate
  - CO2 + H2O + Phosphoenolpyruvate => Phosphate + Oxaloacetate
  - Phosphoenolpyruvate + CO2 + H2O => Oxaloacetate + Phosphate; activated by Glucose 6-phosphate
  - H2O + CO2 + Phosphoenolpyruvate => Oxaloacetate + Phosphate; activated by Glucose 6-phosphate
  - CO2 + H2O + Phosphoenolpyruvate => Oxaloacetate + Phosphate; activated by Glycine
  - CO2 + Phosphoenolpyruvate + H2O => Oxaloacetate + Phosphate; activated by Glycine
  - H2O + CO2 + Phosphoenolpyruvate => Oxaloacetate + Phosphate
  - Phosphoenolpyruvate + H2O + CO2 => Oxaloacetate + Phosphate
  - Phosphoenolpyruvate + H2O + CO2 => Phosphate + Oxaloacetate; activated by Glucose 6-phosphate
  - H2O + Phosphoenolpyruvate + CO2 => Phosphate + Oxaloacetate; activated by Glucose 6-phosphate
  - H2O + Phosphoenolpyruvate + CO2 => Oxaloacetate + Phosphate; inhibited by L-Malate
  - Phosphoenolpyruvate + H2O + CO2 => Phosphate + Oxaloacetate; inhibited by L-Malate
  - CO2 + H2O + Phosphoenolpyruvate => Phosphate + Oxaloacetate; activated by Glucose 6-phosphate; inhibited by L-Malate
  - CO2 + H2O + Phosphoenolpyruvate => Oxaloacetate + Phosphate; activated by Glucose 6-phosphate; inhibited by L-Malate
  - CO2 + Phosphoenolpyruvate + H2O => Oxaloacetate + Phosphate; activated by Glycine; inhibited by L-Malate
  - CO2 + Phosphoenolpyruvate + H2O => Phosphate + Oxaloacetate; activated by Glycine; inhibited by L-Malate
  - Phosphoenolpyruvate + H2O + CO2 => Oxaloacetate + Phosphate; inhibited by L-Malate
  - H2O + Phosphoenolpyruvate + CO2 => Phosphate + Oxaloacetate; activated by Glucose 6-phosphate; inhibited by L-Malate
  - H2O + Phosphoenolpyruvate + CO2 => Phosphate + Oxaloacetate; activated by Glycine; inhibited by L-Malate
  - Phosphoenolpyruvate + CO2 + H2O => Phosphate + Oxaloacetate; inhibited by L-Malate
  - H2O + CO2 + Phosphoenolpyruvate => Phosphate + Oxaloacetate; inhibited by L-Malate
  - Phosphoenolpyruvate + H2O + CO2 => Phosphate + Oxaloacetate; activated by Glucose 6-phosphate; inhibited by L-Malate
  - H2O + Phosphoenolpyruvate + CO2 => Oxaloacetate + Phosphate; activated by Glucose 6-phosphate; inhibited by L-Malate
  - H2O + CO2 + Phosphoenolpyruvate => Phosphate + Oxaloacetate; activated by Glycine; inhibited by L-Malate
  - H2O + Phosphoenolpyruvate + CO2 => Oxaloacetate + Phosphate; activated by Glycine; inhibited by L-Malate
  - CO2 + H2O + Phosphoenolpyruvate => Phosphate + Oxaloacetate; inhibited by L-Malate
  - H2O + CO2 + Phosphoenolpyruvate => Oxaloacetate + Phosphate; activated by Glucose 6-phosphate; inhibited by L-Malate
  - Phosphoenolpyruvate + H2O + CO2 => Oxaloacetate + Phosphate; activated by Glycine; inhibited by L-Malate
  - CO2 + H2O + Phosphoenolpyruvate => Phosphate + Oxaloacetate; activated by Glycine; inhibited by L-Malate
  - H2O + CO2 + Phosphoenolpyruvate => Oxaloacetate + Phosphate; inhibited by L-Malate
  - H2O + CO2 + Phosphoenolpyruvate => Phosphate + Oxaloacetate; activated by Glucose 6-phosphate; inhibited by L-Malate
  - Phosphoenolpyruvate + CO2 + H2O => Oxaloacetate + Phosphate; activated by Glucose 6-phosphate; inhibited by L-Malate
  - Phosphoenolpyruvate + CO2 + H2O => Oxaloacetate + Phosphate; activated by Glycine; inhibited by L-Malate
Zea mays: phosphoenolpyruvate carboxylase (EC 4.1.1.31), PEP1 (P04711). Source: Maize phosphoenolpyruvate carboxylase. Mutations at the putative binding site for glucose 6-phosphate caused desensitization and abolished responsiveness to regulatory phosphorylation (PMID 15665330).
  - Phosphoenolpyruvate + CO2 + H2O => Oxaloacetate + Phosphate; activated by Glucose 6-phosphate; rate law Allosteric activation; recombinant; pH 7.4, 30 °C; Activation constant(Glucose 6-phosphate) 0.0019 ± 0.0002 M, concentration(Phosphoenolpyruvate) 0.0002 M, concentration(Glucose 6-phosphate) 0 to 0.005 M, Hill coefficient(Phosphoenolpyruvate) 2.2 ± 0.4, concentration(unknown compound) 0.0005 to 0.001 mg/ml
  - H2O + CO2 + Phosphoenolpyruvate => Phosphate + Oxaloacetate; activated by Glucose 6-phosphate; rate law Allosteric activation; recombinant; pH 7.4, 30 °C; concentration(Glucose 6-phosphate) 0 to 0.005 M, Activation constant(Glucose 6-phosphate) 0.0025 ± 0 M, concentration(Phosphoenolpyruvate) 0.0002 M, Hill coefficient(Phosphoenolpyruvate) 1.9 ± 0.2, concentration(unknown compound) 0.0005 to 0.001 mg/ml
  - H2O + Phosphoenolpyruvate + CO2 => Phosphate + Oxaloacetate; activated by Glucose 6-phosphate; rate law Allosteric activation; recombinant; pH 7.4, 30 °C; concentration(unknown compound) 0.0005 to 0.001 mg/ml, concentration(Phosphoenolpyruvate) 0.0002 M, concentration(Glucose 6-phosphate) 0 to 0.005 M, Activation constant(Glucose 6-phosphate) 0.0021 ± 0.0001 M, Hill coefficient(Phosphoenolpyruvate) 1.8 ± 0.2
  - Phosphoenolpyruvate + CO2 + H2O => Oxaloacetate + Phosphate; activated by Glucose 6-phosphate; rate law Allosteric activation; recombinant; pH 7.4, 30 °C; concentration(Phosphoenolpyruvate) 0.0002 M, Activation constant(Glucose 6-phosphate) 0.0025 ± 0.0002 M, concentration(Glucose 6-phosphate) 0 to 0.005 M, Hill coefficient(Phosphoenolpyruvate) 1.4 ± 0, concentration(unknown compound) 0.0005 to 0.001 mg/ml
  - H2O + Phosphoenolpyruvate + CO2 => Phosphate + Oxaloacetate; activated by Glucose 6-phosphate; rate law Allosteric activation; recombinant; pH 7.4, 30 °C; concentration(Glucose 6-phosphate) 0 to 0.005 M, Activation constant(Glucose 6-phosphate) 0.002 ± 0.0001 M, concentration(unknown compound) 0.0005 to 0.001 mg/ml, concentration(Phosphoenolpyruvate) 0.0002 M, Hill coefficient(Phosphoenolpyruvate) 1.8 ± 0.2
  - H2O + Phosphoenolpyruvate + CO2 => Oxaloacetate + Phosphate; activated by Glucose 6-phosphate; rate law Allosteric activation; recombinant; pH 7.4, 30 °C; concentration(Glucose 6-phosphate) 0 to 0.005 M, concentration(Phosphoenolpyruvate) 0.0002 M, Hill coefficient(Phosphoenolpyruvate) 2.1 ± 0.2, concentration(unknown compound) 0.0005 to 0.001 mg/ml, Activation constant(Glucose 6-phosphate) 0.0016 ± 0.0002 M
Zea mays: phosphoenolpyruvate carboxylase (EC 4.1.1.31), PEP1 (P04711). Source: Corn leaf phosphoenolpyruvate carboxylases. Purification and properties of two isoenzymes (PMID 883835).
  - Phosphoenolpyruvate + CO2 + H2O => Oxaloacetate + Phosphate; tissue leaf; rate law Michaelis-Menten; pH 8.5; concentration(Phosphoenolpyruvate) 5e-06 to 0.002 M, Km(Phosphoenolpyruvate) 0.0001 M, Vmax 3.733e-08 mol/s
  - Phosphoenolpyruvate + CO2 + H2O => Oxaloacetate + Phosphate; tissue leaf; rate law Michaelis-Menten; pH 7.9, 10 °C; Km(CO2) 0.00145 M, Vmax 3.733e-08 mol/s
  - H2O + Phosphoenolpyruvate + CO2 => Phosphate + Oxaloacetate; tissue leaf; activated by Glucose 6-phosphate; rate law Michaelis-Menten; pH 8.5; concentration(Glucose 6-phosphate) 0.001 M, concentration(Phosphoenolpyruvate) 5e-06 to 0.002 M, Km(Phosphoenolpyruvate) 8e-05 M
Zea mays: phosphoenolpyruvate carboxylase (EC 4.1.1.31), PEP1 (P04711). Source: Cloning, expression, and characterization of a root-form phosphoenolpyruvate carboxylase from Zea mays: comparison with the C4-form enzyme (PMID 9787461).
  - CO2 + Phosphoenolpyruvate + H2O => Oxaloacetate + Phosphate; tissue root; activated by Mg2+; recombinant; pH 8, 30 °C; concentration(CO2) 0 to 0.005 M, Vmax 0.0003833 mol s^-1 g^-1, concentration(Phosphoenolpyruvate) 0 to 0.002 M, Km(Phosphoenolpyruvate) 0.00059 M, Km(CO2) 0.0001 M, concentration(Mg2+) 0 to 0.005 M, Km(Mg2+) 0.00058 M
  - Phosphoenolpyruvate + CO2 + H2O => Phosphate + Oxaloacetate; tissue root; activated by Mg2+; recombinant; pH 7.3, 30 °C; concentration(CO2) 0 to 0.005 M, Km(CO2) 0.00012 M, concentration(Phosphoenolpyruvate) 0 to 0.002 M, Vmax 0.0003033 mol s^-1 g^-1, Km(Mg2+) 0.00179 M, Km(Phosphoenolpyruvate) 0.00148 M, concentration(Mg2+) 0 to 0.005 M
  - Phosphoenolpyruvate + CO2 + H2O => Oxaloacetate + Phosphate; tissue root; activated by Mg2+; inhibited by L-Malate; rate law Competitive inhibition; recombinant; pH 7.3, 30 °C; concentration(Phosphoenolpyruvate) 0.0005 to 0.002 M, concentration(CO2) 0.001 M, concentration(Mg2+) 0.005 M, concentration(L-Malate) 0 to 0.0006 M, Ki(L-Malate) 0.00043 M
  - CO2 + Phosphoenolpyruvate + H2O => Phosphate + Oxaloacetate; tissue root; activated by Mg2+; inhibited by L-Malate
  - H2O + Phosphoenolpyruvate + CO2 => Phosphate + Oxaloacetate; tissue root; activated by Glucose 6-phosphate, Mg2+; inhibited by L-Malate
Zea mays: phosphoenolpyruvate carboxylase (EC 4.1.1.31), PEP1 (P04711), PEP4 (P51059). Source: 1-Hydroxycyclopropane carboxylic acid phosphate: a potent inhibitor of enzymes metabolizing phosphoenolpyruvate (PMID 7023482).
  - CO2 + Phosphoenolpyruvate + H2O => Oxaloacetate + Phosphate; inhibited by 1-Hydroxycyclopropane carboxylic acid; cofactor Mg2+; rate law Competitive inhibition; pH 8, 25 °C; concentration(1-Hydroxycyclopropane carboxylic acid) 0 to 6.19e-05 M, concentration(Phosphoenolpyruvate) 0.001 to 0.01 M, Ki(1-Hydroxycyclopropane carboxylic acid) 7.3e-06 M
  - CO2 + H2O + Phosphoenolpyruvate => Oxaloacetate + Phosphate; inhibited by 1-Hydroxycyclopropane carboxylic acid; cofactor Mn2+; rate law Competitive inhibition; pH 8, 25 °C; Ki(1-Hydroxycyclopropane carboxylic acid) 5e-07 M, concentration(1-Hydroxycyclopropane carboxylic acid) 0 to 6.19e-05 M, concentration(Phosphoenolpyruvate) 0.001 to 0.01 M
Zea mays: phosphoenolpyruvate carboxylase (EC 4.1.1.31), PEP4 (P51059). Source: Corn leaf phosphoenolpyruvate carboxylases. Purification and properties of two isoenzymes (PMID 883835).
  - CO2 + H2O + Phosphoenolpyruvate => Oxaloacetate + Phosphate; tissue leaf; rate law Michaelis-Menten; pH 8.5; Km(Phosphoenolpyruvate) 4.7e-05 M, Vmax 2.817e-08 mol/s, concentration(Phosphoenolpyruvate) 5e-06 to 0.002 M
  - CO2 + Phosphoenolpyruvate + H2O => Phosphate + Oxaloacetate; tissue leaf; rate law Michaelis-Menten; pH 7.9, 10 °C; Vmax 2.817e-08 mol/s, Km(CO2) 0.00128 M
  - Phosphoenolpyruvate + H2O + CO2 => Oxaloacetate + Phosphate; tissue leaf; activated by Glucose 6-phosphate; rate law Michaelis-Menten; pH 8.5; concentration(Phosphoenolpyruvate) 5e-06 to 0.002 M, concentration(Glucose 6-phosphate) 0.001 M, Km(Phosphoenolpyruvate) 2.8e-05 M
Zea mays: phosphoenolpyruvate carboxylase (EC 4.1.1.31), PEP4 (P51059), PEP1 (P04711). Source: 1-Hydroxycyclopropane carboxylic acid phosphate: a potent inhibitor of enzymes metabolizing phosphoenolpyruvate (PMID 7023482).
  - CO2 + H2O + Phosphoenolpyruvate => Phosphate + Oxaloacetate; inhibited by L-Phospholactate; cofactor Mg2+; rate law Competitive inhibition; pH 8, 25 °C; Ki(L-Phospholactate) 0.0001 M
  - H2O + Phosphoenolpyruvate + CO2 => Phosphate + Oxaloacetate; inhibited by L-Phospholactate; cofactor Mn2+; rate law Competitive inhibition; pH 8, 25 °C; Ki(L-Phospholactate) 1.1e-06 M
Zea mays: phosphoenolpyruvate carboxylase (EC 4.1.1.31), Ppc1C (Q9SAZ6). Source: Cloning, expression, and characterization of a root-form phosphoenolpyruvate carboxylase from Zea mays: comparison with the C4-form enzyme (PMID 9787461).
  - H2O + CO2 + Phosphoenolpyruvate => Oxaloacetate + Phosphate; tissue root; activated by Glucose 6-phosphate, Mg2+; inhibited by L-Malate
  values for wildtype, pH 8.0, 30.0 °C: Km(Mg2+) 6e-05 M, Km(Phosphoenolpyruvate) 4e-05 M, Km(CO2) 5e-05 M, Km(Phosphoenolpyruvate) 0.00059 M, Km(Mg2+) 0.00058 M, Km(CO2) 0.0001 M
  values for wildtype, pH 7.3, 30.0 °C: Km(CO2) 6e-05 M, Km(Mg2+) 0.00017 M, Km(Phosphoenolpyruvate) 5e-05 M, Km(Mg2+) 0.00179 M, Km(CO2) 0.00012 M, Km(Phosphoenolpyruvate) 0.00148 M